Module: Lutein biosynthesis, plants, lycopene => lutein
KEGG module M01040
Type: Pathway module

Reaction steps
1. Lycopene => delta-Carotene. Lycopene <=> delta-Carotene (R06963, EC 5.5.1.18); catalysed by lycopene epsilon-cyclase (lcyE, crtL2, K06444). Genes: Arabidopsis LUT2.
2. delta-Carotene => alpha-Carotene. delta-Carotene <=> alpha-Carotene (R06962, EC 5.5.1.19); catalysed by lycopene beta-cyclase (lcyB, crtL1, K06443). Genes: Arabidopsis LYC.
3. alpha-Carotene => Zeinoxanthin. alpha-Carotene + 2 Reduced ferredoxin + H+ + Oxygen <=> Zeinoxanthin + 2 Oxidized ferredoxin + H2O (R07530, EC 1.14.15.24, 1.14.-.-); catalysed by beta-carotene 3-hydroxylase (crtZ, K15746), beta-ring hydroxylase (LUT5, CYP97A3, K15747). Genes: Arabidopsis BETA-OHASE_1, BETA-OHASE_2, CYP97A3.
4. Zeinoxanthin => Lutein. Zeinoxanthin + [Reduced NADPH---hemoprotein reductase] + Oxygen <=> Lutein + [Oxidized NADPH---hemoprotein reductase] + H2O (R07531, EC 1.14.14.158); catalysed by carotenoid epsilon hydroxylase (LUT1, CYP97C1, K09837). Genes: Arabidopsis LUT1.

Required orthologs, block by block
1. lycopene epsilon-cyclase (lcyE, crtL2, K06444)
2. lycopene beta-cyclase (lcyB, crtL1, K06443)
3. beta-ring hydroxylase (LUT5, CYP97A3, K15747) or beta-carotene 3-hydroxylase (crtZ, K15746)
4. carotenoid epsilon hydroxylase (LUT1, CYP97C1, K09837)

Logical definition
K06444 K06443 (K15747,K15746) K09837

Pathways
  Carotenoid biosynthesis (map00906)
  Metabolic pathways (map01100)
  Biosynthesis of secondary metabolites (map01110)
